Pathway: biotin biosynthesis
Organism: Shewanella oneidensis (strain ATCC 700550 / JCM 31522 / CIP 106686 / LMG 19005 / NCIMB 14063 / MR-1)

Class: Cofactor biosynthesis

Member: Malonyl-[acyl-carrier protein] O-methyltransferase, gene bioC (SO_2738), UniProt Q8EDK8, EC 2.1.1.197
  malonyl-[ACP] + S-adenosyl-L-methionine = malonyl-[ACP] methyl ester + S-adenosyl-L-homocysteine [RHEA:17105]
  Function: Converts the free carboxyl group of a malonyl-thioester to its methyl ester by transfer of a methyl group from S-adenosyl-L-methionine (SAM). It allows to synthesize pimeloyl-ACP via the fatty acid synthetic pathway.
  Evidence for the pathway: by sequence model
Member: Pimeloyl-[acyl-carrier protein] methyl ester esterase, gene bioH (SO_4626), UniProt Q8E8N6, EC 3.1.1.85
  6-carboxyhexanoyl-[ACP] methyl ester + H2O = 6-carboxyhexanoyl-[ACP] + methanol + H(+) [RHEA:42700]
  Location: Cytoplasm
  Evidence for the pathway: by sequence model

Sub-pathway: biotin from 7,8-diaminononanoate
Step 2 of 2: Biotin synthase, gene bioB (SO_2740), UniProt Q8EDK6, EC 2.8.1.6
  (4R,5S)-dethiobiotin + (sulfur carrier)-SH + 2 reduced [2Fe-2S]-[ferredoxin] + 2 S-adenosyl-L-methionine = (sulfur carrier)-H + biotin + 2 5'-deoxyadenosine + 2 L-methionine + 2 oxidized [2Fe-2S]-[ferredoxin] [RHEA:22060]
  Cofactors: [4Fe-4S] cluster, [2Fe-2S] cluster
  Evidence for the pathway: by sequence model
